Dauer signalling pathway model proposed for Haemonchus contortus
Dauer signalling pathway model for Haemonchus contortus. Guangxu Ma, et al. Parasit Vectors. 2019;12:187. PMC6489264, F1

Dauer signalling pathway model proposed for Haemonchus contortus. The cGMP (red), TGF-β (orange), insulin-like growth factor 1 (IGF-1) (green) and steroid hormone (light blue) signalling pathways are constructed based on information and data available for C. elegans. Pathway components not identified in H. contortus are indicated in grey. It is hypothesized that environmental signals are received by G-protein-coupled receptors (GPCRs) through cGMP signalling in chemosensory neurons, transduced via TGF-β and insulin-like peptides in parallel TGF-β signalling and IGF-1 signalling, which then converge into the steroid hormone signalling pathway via the biosynthesis of dafachronic acids (DAs; ligands of nuclear hormone receptor DAF-12) in neuroendocrine tissues, determining the activation of DAF-12 in target (hypodermal) cells. The activation of DAF-12 initiates or regulates numerous molecular events such as transcription. Signalling or regulation is indicated by an arrow or cross-line. Phosphorylation events detected in the third larval stage (L3) of H. contortus are indicated by a phosphate group (yellow). Dashed arrows indicate pathways which need to be further elucidated. Drawing is adapted or modified from previous publications [, , , ]

Automatic matches of the figure's words to Homo sapiens gene names (unchecked): INS, IST1, PDP1, PDK1, AKT2, SGK1, AKT1, NCR1, SOD3, NCR2
